EIF3LP3 (Homo sapiens): relations recorded in Comparative Toxicogenomics Database

EIF3LP3 is affected by 17beta-estradiol [PMID 20823114]; 5-azacytidine [PMID 20823114]; bucladesine [PMID 20823114]; medroxyprogesterone acetate [PMID 20823114].